a thymidine in DNA + NAD(+) = an N-(ADP-alpha-D-ribosyl)-thymidine in DNA + nicotinamide + H(+)
Rhea reaction RHEA:71651

Left side:
- a thymidine in DNA: GENERIC:13556; reactive part dTMP residue (CHEBI:137386)
- NAD(+) [NAD(1−)]: CHEBI:57540; formula C21H26N7O14P2, charge -1; SMILES NC(=O)c1ccc[n+]([C@@H]2O[C@H](COP(=O)([O-])OP(=O)([O-])OC[C@H]3O[C@@H](n4cnc5c(N)ncnc54)[C@H](O)[C@@H]3O)[C@@H](O)[C@H]2O)c1
Right side:
- an N-(ADP-alpha-D-ribosyl)-thymidine in DNA: GENERIC:18051; reactive part N-(ADP-alpha-D-ribosyl)-dTMP residue (CHEBI:191199)
- nicotinamide: CHEBI:17154; formula C6H6N2O, charge 0; SMILES NC(=O)c1cccnc1
- H(+) [hydron]: CHEBI:15378; formula H, charge 1; SMILES [H+]
Reaction SMILES (left to right): *O[C@H]1C[C@H](N2C=C(C)C(=O)NC2=O)O[C@@H]1COP(*)(=O)[O-].NC(=O)C1=CC=C[N+]([C@@H]2O[C@H](COP(=O)([O-])OP(=O)([O-])OC[C@H]3O[C@@H](N4C=NC5=C4N=CN=C5N)[C@H](O)[C@@H]3O)[C@@H](O)[C@H]2O)=C1>>*O[C@H]1C[C@H](N2C=C(C)C(=O)N([C@H]3O[C@H](COP(=O)([O-])OP(=O)([O-])OC[C@H]4O[C@@H](N5C=NC6=C5N=CN=C6N)[C@H](O)[C@@H]4O)[C@@H](O)[C@H]3O)C2=O)O[C@@H]1COP(*)(=O)[O-].NC(=O)C1=CC=CN=C1.[H+]
Status: approved, chemically balanced.

Enzymes curated in Swiss-Prot (6 proteins, 6 organisms):
- Mycobacterium tuberculosis (strain ATCC 25618 / H37Rv): darT, DNA ADP-ribosyl transferase (O53604; physiological direction left-to-right; experimental; PMID:27939941, PMID:34408320)
- Escherichia coli O127:H6 (strain E2348/69 / EPEC): darT, DNA ADP-ribosyl transferase (B7UP20; physiological direction left-to-right; by sequence model; PMID:32023456, PMID:34408320)
- Mycobacterium bovis (strain BCG / Pasteur 1173P2): darT, DNA ADP-ribosyl transferase (A0A0H3M0L1; physiological direction left-to-right; by sequence model)
- Thermosipho africanus (strain H17ap60334): darTG, DNA ADP-ribosyl transferase-DNA ADP-ribosyl glycohydrolase fusion protein (K2PFJ6; physiological direction left-to-right; by sequence model)
- Thermus aquaticus (strain ATCC BAA-2747 / Y51MC23): darT, DNA ADP-ribosyl transferase (P0DV56; physiological direction left-to-right; by sequence model; PMID:27939941, PMID:34408320)
- Thermus sp. (strain 2.9): darT, DNA ADP-ribosyl transferase (A0A0B0SG80; physiological direction left-to-right; by sequence model; PMID:34408320)

Literature: PMID:27939941, PMID:32023456, PMID:34408320
